Biotransformation rule bt0149: Maleylacetate derivative -> 3-Oxoadipate derivative (EAWAG-BBD)

2-Halomaleylacetate -> 3-Oxoadipate derivative
Aerobic Likelihood: Likely
EAWAG-BBD Reaction(s):
- 2,5-Dichloro-4-oxohex-2-enedioate ([O-]C(=O)C(Cl)C(=O)\C=C(\Cl)C([O-])=O) + 2NADH + H+ => 2-Chloro-3-oxoadipate ([O-]C(=O)CCC(=O)C(Cl)C([O-])=O) + 2NAD+ + Cl-; catalysed by maleylacetate reductase (EC 1.3.1.32); reference: Kasberg T, Daubaras DL, Chakrabarty AM, Kinzelt D, Reineke W. J Bacteriol (1995) 177(13): 3885-9.
- Maleylacetate ([O-]C(=O)CC(=O)\C=C/C([O-])=O) + NAD(P)H + H+ => 3-Oxoadipate ([O-]C(=O)CCC(=O)CC([O-])=O) + NAD(P)+; catalysed by maleylacetate reductase (EC 1.3.1.32); reference: Kaschabek SR, Reineke W. J Bacteriol (1995) 177(2): 320-5.
- 2,3,5-Trichloromaleylacetic acid ([O-]C(=O)C(Cl)C(=O)C(\Cl)=C(\Cl)C([O-])=O) + H+ + 2NAD(P)H => 2,4-Dichloro-3-oxoadipate ([O-]C(=O)CC(Cl)C(=O)C(Cl)C([O-])=O) + Cl- + 2NAD(P)+; catalysed by maleylacetate reductase (EC 1.3.1.32); reference: Tompkins FC Jr, Goldsmith RL. Am Ind Hyg Assoc J (1977) 38(8): 371-7.
Comments:
Maleylacetate derivatives can have a halide or hydrogen at the 2 position, and R or X groups at the 3 and 5 positions. This rule is part of the intradiol ring cleavage super rule.